Interleukin-1 signaling

Organism: Homo sapiens
Source: Reactome R-HSA-9020702; GO: interleukin-1-mediated signaling pathway (GO:0070498)

Parent pathway: Interleukin-1 family signaling
Sub-pathways:
- MAP3K8 (TPL2)-dependent MAPK1/3 activation
- TAK1-dependent IKK and NF-kappa-B activation

Interleukin 1 (IL1) signals via Interleukin 1 receptor 1 (IL1R1), the only signaling-capable IL1 receptor. This is a single chain type 1 transmembrane protein comprising an extracellular ligand binding domain and an intracellular region called the Toll/Interleukin-1 receptor (TIR) domain that is structurally conserved and shared by other members of the two families of receptors (Xu et al. 2000). This domain is also shared by the downstream adapter molecule MyD88. IL1 binding to IL1R1 leads to the recruitment of a second receptor chain termed the IL1 receptor accessory protein (IL1RAP or IL1RAcP) enabling the formation of a high-affinity ligand-receptor complex that is capable of signal transduction. Intracellular signaling is initiated by the recruitment of MyD88 to the IL-1R1/IL1RAP complex. IL1RAP is only recruited to IL1R1 when IL1 is present; it is believed that a TIR domain signaling complex is formed between the receptor and the adapter TIR domains. The recruitment of MyD88 leads to the recruitment of Interleukin-1 receptor-associated kinase (IRAK)-1 and -4, probably via their death domains. IRAK4 then activates IRAK1, allowing IRAK1 to autophosphorylate. Both IRAK1 and IRAK4 then dissociate from MyD88 (Brikos et al. 2007) which remains stably complexed with IL-1R1 and IL1RAP. They in turn interact with Tumor Necrosis Factor Receptor (TNFR)-Associated Factor 6 (TRAF6), which is an E3 ubiquitin ligase (Deng et al. 2000). TRAF6 is then thought to auto-ubiquinate, attaching K63-polyubiquitin to itself with the assistance of the E2 conjugating complex Ubc13/Uev1a. K63-pUb-TRAF6 recruits Transforming Growth Factor (TGF) beta-activated protein kinase 1 (TAK1) in a complex with TAK1-binding protein 2 (TAB2) and TAB3, which both contain nuclear zinc finger motifs that interact with K63-polyubiquitin chains (Ninomiya-Tsuji et al. 1999). This activates TAK1, which then activates inhibitor of NF-kappaB (IkappaB) kinase 2 (IKK2 or IKKB) within the IKK complex, the kinase responsible for phosphorylation of IkappaB. The IKK complex also contains the scaffold protein NF-kappa B essential modulator (NEMO). TAK1 also couples to the upstream kinases for p38 and c-jun N-terminal kinase (JNK). IRAK1 undergoes K63-linked polyubiquination; Pellino E3 ligases are important in this process. (Butler et al. 2007; Ordureau et al. 2008). The activity of these proteins is greatly enhanced by IRAK phosphorylation (Schauvliege et al. 2006), leading to K63-linked polyubiquitination of IRAK1. This recruits NEMO to IRAK1, with NEMO binding to polyubiquitin (Conze et al. 2008).
TAK1 activates IKKB (and IKK), resulting in phosphorylation of the inhibitory IkB proteins and enabling translocation of NFkB to the nucleus; IKKB also phosphorylates NFkB p105, leading to its degradation and the subsequent release of active TPL2 that triggers the extracellular-signal regulated kinase (ERK)1/2 MAPK cascade. TAK1 can also trigger the p38 and JNK MAPK pathways via activating the upstream MKKs3, 4 and 6. The MAPK pathways activate a number of downstream kinases and transcription factors that co-operate with NFkB to induce the expression of a range of TLR/IL-1R-responsive genes. There are reports suggesting that IL1 stimulation increases nuclear localization of IRAK1 (Bol et al. 2000) and that nuclear IRAK1 binds to the promoter of NFkB-regulated gene and IkBa, enhancing binding of the NFkB p65 subunit to NFkB responsive elements within the IkBa promoter. IRAK1 is required for IL1-induced Ser-10 phosphorylation of histone H3 in vivo (Liu et al. 2008). However, details of this aspect of IRAK1 signaling mechanisms remain unclear.
Interleukin-18 is another Interleukin-1 related cytokine which signals through IL18R and IL18RAP subunit receptors (which share homology with IL1R and IL1RAP in the cytokine signaling cascade). Later it follows a MYD88/IRAK1/TRAF6 cascade signaling until reach the NFKB activation (Moller et al. 2002). Interleukin 33, 36, 37 and 38 are relatively recently discovered Interleukin-1 related citokines which are also able to signal through IL1 receptor subunits or other as IL18R, IL37R (Schmitz et al. 2005, Yi et al. 2016, Lunding et al. 2015, van de Veendorck et al. 2012, Lin et al. 2001).
PMID: 22315422, 18276832, 25557042, 11278614, 12445398, 16286016, 11081518, 17997719, 10899313, 16884718, 17675297, 11057907, 27307043, 10094049, 11879550, 17507369, 18347055, 20086235, 19161412

Steps (the source gives no order; links and order are inferred where one step's product is used by another):

1. IL1R1 binds IL1R1 inhibitors
The IL1 family includes two agonists, IL1α and IL1β, and a naturally occurring receptor antagonist, IL1Ra. IL1Ra is produced locally in various tissues in response to infection or inflammation (Arend & Gabay 2000). Anakinra (Kineret) is a recombinant form of IL1Ra that competitively inhibit the local inflammatory effects of IL1 (Seckinger et al. 1990) and is approved for the treatment of rheumatoid arthritis (RA) in combination with methotrexate (Drevlow et al. 1996, Cohen et al. 2002, Fleischmann et al. 2003). Isunakinra (EBI 005) is a fusion protein containing domains from IL1β and the IL1 receptor antagonist (IL1Ra or anakinra) developed as a topical therapy for dry eye disease (Goldstein et al. 2017). It blocks IL1R1 signalling with higher affinity than anakinra (Kovalchin et al. 2018). These IL1R1 inhibitors may be investigated for their role in blocking inflammatory cytokines produced in the "cytokine storm syndrome" caused by COVID-19 (Cron & Chatham 2020).
Equation: IL1R1 inhibitors [extracellular region] + IL1R1 [plasma membrane] -> IL1R1:IL1R1 inhibitors [plasma membrane]
Where:
  IL1R1 inhibitors = any of anakinra (6972), isunakinra (9704)
  IL1R1:IL1R1 inhibitors = complex of IL1R1 inhibitors, IL1R1
PMID: 11094434, 11920396, 2147937, 8849376, 32209661, 12687534, 28727604, 27466718
Next: step 2

2. IL1B,Myr82K-Myr83K-IL1A:IL1R1
Interleukin-1 receptor type 1 (IL1R1) is the receptor responsible for transmitting the inflammatory effects of Interleukin-1 (IL1).
Equation: IL1R1 [plasma membrane] + Interleukin-1 [extracellular region] -> IL1B,Myr82K-Myr83K-IL1A:IL1R1 [plasma membrane]
Inhibited by: IL1R1:IL1R1 inhibitors [plasma membrane]
Where:
  Interleukin-1 = any of Myr82K-Myr83K-IL1A, IL1B
  Myr82K-Myr83K-IL1A: with N6-myristoyl-L-lysine at 82, N6-myristoyl-L-lysine at 83
  IL1B,Myr82K-Myr83K-IL1A:IL1R1 = complex of IL1R1, Interleukin-1
PMID: 8327496, 2946959
Follows, from another pathway: Interleukin-1 family are secreted (in Purinergic signaling in leishmaniasis infection)
Next: step 3

3. Interleukin-1 receptor type 1: Interleukin 1 binds Interleukin-1 receptor accessory protein, membrane associated isoform
Interleukin receptor 1 type 1 when bound to interleukin 1 binds interleukin 1 receptor accessory protein, essential for eliciting a signaling cascade.
Equation: IL1RAP-1 + IL1B,Myr82K-Myr83K-IL1A:IL1R1 -> IL1R1:IL1:IL1RAP
Takes place in: plasma membrane
Where:
  IL1R1:IL1:IL1RAP = complex of IL1RAP-1, IL1B,Myr82K-Myr83K-IL1A:IL1R1
PMID: 9371760, 7775431
Next: step 4

4. IL1R1:IL1:IL1RAP binds MYD88 homodimer
MYD88 is a cytoplasmic adaptor protein that is recruited to the intracellular region of the IL1 receptor complex following IL1 stimulation. MYD88 binds to the complex of the two receptor chains and subsequently to IL-1 receptor-associated kinase 4 (IRAK4). This complex is the minimum required for signaling (Brikos et al. 2007).
Equation: IL1R1:IL1:IL1RAP [plasma membrane] + 2xMYD88 [cytosol] -> IL1R1:IL1:IL1RAP:MYD88 dimer [plasma membrane]
Where:
  2xMYD88 = complex of 2 MyD88
  IL1R1:IL1:IL1RAP:MYD88 dimer = complex of IL1R1:IL1:IL1RAP, 2xMYD88
PMID: 9430229, 17507369
Next: step 5

5. IL1R1:IL1:IL1RAP:MYD88 homodimer binds IRAK4
MYD88 is a cytoplasmic adaptor protein that is recruited to the intracellular region of the IL1 receptor complex following IL1 stimulation. MYD88 binds to the complex of the two receptor chains and subsequently to IL-1 receptor-associated kinase 4 (IRAK4). This complex is the minimum required for signaling (Brikos et al. 2007).
Equation: IL1R1:IL1:IL1RAP:MYD88 dimer [plasma membrane] + IRAK4 [cytosol] -> IL1 receptor complex [plasma membrane]
Where:
  IL1 receptor complex = complex of IL1R1:IL1:IL1RAP:MYD88 dimer, IRAK4
PMID: 12538665, 17507369
Next: step 6

6. The Interleukin 1 receptor complex binds Tollip
Toll-interacting protein (TOLLIP) binds to IRAK1 and IL-1RAP within the receptor complex. TOLLIP has the capacity to act as an ubiquitin-binding receptor for ubiquitinated IL1R1, linking IL1R to endosomal degradation.
Equation: IL1 receptor complex [plasma membrane] + TOLLIP [cytosol] -> IL1 receptor complex:TOLLIP [plasma membrane]
Where:
  IL1 receptor complex:TOLLIP = complex of IL1 receptor complex, TOLLIP
PMID: 10854325, 17113392
Next: step 7

7. IRAK4 is activated by autophosphorylation
IRAK4 is activated by autophosphorylation at 3 positions within the kinase activation loop, Thr-342, Thr-345 and Ser-346.
Equation: IL1 receptor complex:TOLLIP [plasma membrane] + 3 ATP [cytosol] -> 3 ADP [cytosol] + IL1 receptor complex - activated IRAK4:TOLLIP [plasma membrane]
Where:
  IL1 receptor complex - activated IRAK4:TOLLIP = complex of IL1R1:IL1:IL1RAP, 2xMYD88, Activated IRAK4, TOLLIP
  Activated IRAK4: with O-phospho-L-threonine at 342, O-phospho-L-threonine at 345, O-phospho-L-serine at 346
PMID: 17141195
Next: step 8, step 19

8. IRAK1 binds to MYD88 within the IL1R complex
MYD88 recruits unphosphorylated, inactive IRAK1 to the IL1 receptor complex.
Equation: IRAK1 [cytosol] + IL1 receptor complex - activated IRAK4:TOLLIP [plasma membrane] -> IL1 receptor complex-activated IRAK4:TOLLIP:IRAK1 [plasma membrane]
Where:
  IL1 receptor complex-activated IRAK4:TOLLIP:IRAK1 = complex of IRAK1, IL1 receptor complex - activated IRAK4:TOLLIP
PMID: 9430229, 8599092
Next: step 9

9. IRAK4 phosphorylates IRAK1
MyD88 recruits unphosphorylated IRAK1 to the signaling complex. IRAK1 is then rapidly activated and autophosphorylates in a region that is outside the kinase domain (Cao et al. 1996). Several pieces of evidence suggest that IRAK4 triggers IRAK1 activation by phosphorylating its kinase activation loop, leading to IRAK1 autophosphorylation (Suzuki et al. 2002): in vitro kinase assays indicate that IRAK1 can be a direct substrate of IRAK4 (Li et al. 2002); IRAK1 phosphorylation by IRAK4 is independent of and precedes IRAK1 activation and autophosphorylation; IRAK1 autophosphorylation is partially inhibited in cells overexpressing a kinase-inactive IRAK4 protein (Li et al. 2002).
Equation: IL1 receptor complex-activated IRAK4:TOLLIP:IRAK1 [plasma membrane] + 2 ATP [cytosol] -> 2 ADP [cytosol] + IL1 receptor complex- activated IRAK4:TOLLIP:p-IRAK1 [plasma membrane]
Enzyme or catalyst: IL1 receptor complex-activated IRAK4:TOLLIP:IRAK1 [plasma membrane], protein serine/threonine kinase activity (active unit: Activated IRAK4) (EC 2.7.11.-)
Where:
  IL1 receptor complex- activated IRAK4:TOLLIP:p-IRAK1 = complex of p-S376,T387-IRAK1, IL1 receptor complex - activated IRAK4:TOLLIP
  p-S376,T387-IRAK1: with O-phospho-L-threonine at 387, O-phospho-L-serine at 376
PMID: 11960013, 12297423, 11923871, 8599092
Next: step 10

10. IRAK4-activated IRAK1 autophosphorylates
A series of sequential phosphorylation events lead to full or hyper-phopshorylation of IRAK1. Under in vitro conditions these are all autophosphorylation events. First, Thr-209 is phosphorylated resulting in a conformational change of the kinase domain. Next, Thr-387 in the activation loop is phosphorylated, leading to full enzymatic activity. Several additional residues are phosphorylated in the proline-, serine-, and threonine-rich (ProST) region between the N-terminal death domain and kinase domain. Hyperphosphorylation of this region leads to dissociation of IRAK1 from the upstream adapters MyD88 and Tollip. The significance of these phosphorylation events is not clear; the kinase activity of IRAK1 is dispensable for IL1-induced NFkB and MAP kinase activation (Knop & Martin, 1999), unlike that of IRAK4 (Suzuki et al. 2002; Kozicak-Holbro et al. 2007), so IRAK1 is believed to act primarily as an adaptor for TRAF6 (Conze et al. 2008).
Equation: IL1 receptor complex- activated IRAK4:TOLLIP:p-IRAK1 [plasma membrane] + 4 ATP [cytosol] -> 4 ADP [cytosol] + IL1 receptor complex- activated IRAK4:TOLLIP:hp-IRAK1 [plasma membrane]
Enzyme or catalyst: IL1 receptor complex- activated IRAK4:TOLLIP:p-IRAK1 [plasma membrane], protein serine/threonine kinase activity (EC 2.7.11.-)
Where:
  IL1 receptor complex- activated IRAK4:TOLLIP:hp-IRAK1 = complex of p-2S,S376,T,T209,T387-IRAK1, IL1 receptor complex - activated IRAK4:TOLLIP
  p-2S,S376,T,T209,T387-IRAK1: with O-phospho-L-threonine at 387, O-phospho-L-serine at 376, O-phospho-L-threonine at 209, 2 x O-phospho-L-serine, O-phospho-L-threonine
PMID: 17337443, 11923871, 14625308, 18347055, 10217414
Next: step 11

11. Hyperphosphorylated IRAK1 associates with TRAF6
Hyperphosphorylated IRAK1, still within the receptor complex, binds TRAF6 through multiple regions including the death domain, the undefined domain and the C-terminal C1 domain (Li et al. 2001). The C-terminal region of IRAK-1 contains three potential TRAF6-binding sites; mutation of the amino acids (Glu544, Glu587, Glu706) in these sites to alanine greatly reduces activation of NFkappaB (Ye et al. 2002).
Equation: IL1 receptor complex- activated IRAK4:TOLLIP:hp-IRAK1 [plasma membrane] + TRAF6 [cytosol] -> IL1 receptor complex-activated IRAK4:TOLLIP:hp-IRAK:TRAF6 [plasma membrane]
Where:
  IL1 receptor complex-activated IRAK4:TOLLIP:hp-IRAK:TRAF6 = complex of IL1 receptor complex- activated IRAK4:TOLLIP:hp-IRAK1, TRAF6
PMID: 11287640, 8837778, 12140561, 18070982
Next: step 12

12. TRAF6 binding leads to IRAK1:TRAF6 release
MyD88 and Tollip only bind to non-phosphorylated IRAK1 (Wesche et al. 1997) so hyper-phosphorylated IRAK1 is predisposed to release from the receptor complex, a key step in this signaling cascade. It is believed that the interaction of IRAK1 with TRAF6 enables the release of IRAK1:TRAF6 from the receptor (Gottipati et al. 2007). Though released from the receptor complex, IRAK1:TRAF6 remains associated with the membrane, perhaps due to subsequent interaction with the TAK1 complex (Dong et al. 2006). Interleukin-1 receptor-associated kinase 3 (IRAK3 or IRAK-M) prevents the dissociation of IRAK1 and IRAK4 from the MYD88 oligomeric signaling complex called the Myddosome (Kobayashi K et al. 2002).
Equation: IL1 receptor complex-activated IRAK4:TOLLIP:hp-IRAK:TRAF6 [plasma membrane] -> hp-IRAK1:TRAF6 [cytosol] + IL1R1:IL1:IL1RAP:MYD88 dimer [plasma membrane] + Activated IRAK4 [cytosol] + TOLLIP [cytosol]
Inhibited by: IRAK3 [cytosol]
Where:
  hp-IRAK1:TRAF6 = complex of p-2S,S376,T,T209,T387-IRAK1, TRAF6
PMID: 16831874, 9430229, 17890055
Next: step 5, step 13, step 6

13. IRAK1 induces oligomerisation of TRAF6
TRAF6 oligomerization is induced by IRAK1. The TRAF6 oligomer consists of more than two molecules of TRAF6; thermodynamic data for TRAF2 strongly suggests that it is functionally a trimer (Rawlings et al. 2006). TRAF6 is represented here as a trimer, though the extent and significance of TRAF6 oligomerization is unclear. Oligomerisation may be assisted by TIFA (TRAF-interacting protein with a FHA domain; Takatsuna et al. 2003).
Equation: hp-IRAK1:TRAF6 + 2 TRAF6 -> hp-IRAK1:3xTRAF6
Takes place in: cytosol
Where:
  hp-IRAK1:3xTRAF6 = complex of hp-IRAK1:TRAF6, 2 TRAF6
PMID: 12566447, 10908665, 18070982, 17063183
Next: step 14

14. hp-IRAK1:3xTRAF6 binds UBE2N:UBE2V1:K63-polyUb
Activated ubiquitin is transferred to a heterodimeric E2 conjugating enzyme UBE2N (Ubc13) and UBEE2V1 (Uev1A) forming an E2-Ub thioester.
Equation: hp-IRAK1:3xTRAF6 + 3 UBE2N:UBE2V1:K63polyUb -> hp-IRAK1:3xTRAF6:3xUBE2N:UBE2V1:K63polyUb
Takes place in: cytosol
Where:
  UBE2N:UBE2V1:K63polyUb = complex of UBE2V1, K63polyUb, UBE2N(1-152)
  hp-IRAK1:3xTRAF6:3xUBE2N:UBE2V1:K63polyUb = complex of hp-IRAK1:3xTRAF6, 3 UBE2N:UBE2V1:K63polyUb
PMID: 17135271
Next: step 15

15. TRAF6 is K63 poly-ubiquitinated
TRAF6 possesses ubiquitin ligase activity and undergoes K-63-linked auto-ubiquitination after its oligomerization. In the first step, ubiquitin is activated by an E1 ubiquitin activating enzyme. The activated ubiquitin is transferred to a E2 conjugating enzyme (a heterodimer of proteins Ubc13 and Uev1A) forming the E2-Ub thioester. Finally, in the presence of ubiquitin-protein ligase E3 (TRAF6, a RING-domain E3), ubiquitin is attached to the target protein (TRAF6 on residue Lysine 124) through an isopeptide bond between the C-terminus of ubiquitin and the epsilon-amino group of a lysine residue in the target protein. In contrast to K-48-linked ubiquitination that leads to the proteosomal degradation of the target protein, K-63-linked polyubiquitin chains act as a scaffold to assemble protein kinase complexes and mediate their activation through proteosome-independent mechanisms. This K63 polyubiquitinated TRAF6 activates the TAK1 kinase complex.
Equation: hp-IRAK1:3xTRAF6:3xUBE2N:UBE2V1:K63polyUb -> hp-IRAK1:3xK63-polyUb-TRAF6:3xUBE2N:UBE2V1
Takes place in: cytosol
Enzyme or catalyst: hp-IRAK1:3xTRAF6:3xUBE2N:UBE2V1:K63polyUb, ubiquitin-protein transferase activity (active unit: TRAF6) (EC 6.3.2.19)
Where:
  hp-IRAK1:3xK63-polyUb-TRAF6:3xUBE2N:UBE2V1 = complex of hp-IRAK1:K63polyUb-TRAF6, 2 K63polyUb-TRAF6, 3 UBE2N:UBE2V1
  hp-IRAK1:K63polyUb-TRAF6 = complex of p-2S,S376,T,T209,T387-IRAK1, K63polyUb-TRAF6
  K63polyUb-TRAF6: with ubiquitinylated lysine at 124
  UBE2N:UBE2V1 = complex of UBE2V1, UBE2N(1-152)
PMID: 17135271
Next: step 16

16. UBE2N:UBE2V1 dissociates from hp-IRAK1:3xK63-polyUb-TRAF6:3xUBE2N:UBE2V1
Following the TRAF6-mediated transfer of ubiquitin from the E2 conjugating enzyme UBE2N:UBE2V1 it dissociates.
Equation: hp-IRAK1:3xK63-polyUb-TRAF6:3xUBE2N:UBE2V1 -> hp-IRAK1:3xK63polyUb-TRAF6 + 3 UBE2N:UBE2V1
Takes place in: cytosol
Where:
  hp-IRAK1:3xK63polyUb-TRAF6 = complex of hp-IRAK1:K63polyUb-TRAF6, 2 K63polyUb-TRAF6
PMID: 17135271
Next: step 17

17. Polyubiquitinated TRAF6 binds the TAK1 complex
TAK1-binding protein 2 (TAB2) and/or TAB3, as part of a complex that also contains TAK1 and TAB1, binds polyubiquitinated TRAF6. The TAB2 and TAB3 regulatory subunits of the TAK1 complex contain C-terminal Npl4 zinc finger (NZF) motifs that recognize with Lys63-pUb chains (Kanayama et al. 2004). The recognition mechanism is specific for Lys63-linked ubiquitin chains (Kulathu Y et al 2009). TAK1 can be activated by unattached Lys63-polyubiquitinated chains when TRAF6 has no detectable polyubiquitination (Xia et al. 2009) and thus the synthesis of these chains by TRAF6 may be the signal transduction mechanism.
As a de-ubiquitinating/de-ISGylating enzyme, severe acute respiratory syndrome coronavirus type 1 (SARS-CoV-1) 1a-encoded papain-like protease (PLPro or nsp3) antagonizes the host type I interferon (IFN) response by removing Lys63-linked ubiquitin chains of TRAF3 and TRAF6 (Li SW et al. 2016).
Equation: TAK1 complex + hp-IRAK1:3xK63polyUb-TRAF6 -> hp-IRAK1:K6-poly-Ub oligo-TRAF6:TAK1 complex
Takes place in: cytosol
Where:
  TAK1 complex = complex of TAB2,TAB3, TAB1, MAP3K7
  TAB2,TAB3 = any of TAB2, TAB3
  hp-IRAK1:K6-poly-Ub oligo-TRAF6:TAK1 complex = complex of TAK1 complex, hp-IRAK1:3xK63polyUb-TRAF6
PMID: 19675569, 15327770, 10882101, 27164085
Next: step 18

18. TAK1 is activated within the TAK1 complex
The TAK1 complex consists of Transforming growth factor-beta (TGFB)-activated kinase (TAK1) and TAK1-binding protein 1 (TAB1), TAB2 and TAB3. TAK1 requires TAB1 for its kinase activity (Shibuya et al. 1996, Sakurai et al. 2000). TAB1 promotes TAK1 autophosphorylation at the kinase activation lobe, probably through an allosteric mechanism (Brown et al. 2005, Ono et al. 2001). The TAK1 complex is regulated by polyubiquitination. Binding of TAB2 and TAB3 to Lys63-linked polyubiquitin chains leads to the activation of TAK1 by an uncertain mechanism. Binding of multiple TAK1 complexes to the same polyubiquitin chain may promote oligomerization of TAK1, facilitating TAK1 autophosphorylation and subsequent activation of its kinase activity (Kishimoto et al. 2000). The binding of TAB2/3 to polyubiquitinated TRAF6 may facilitate polyubiquitination of TAB2/3 by TRAF6 (Ishitani et al. 2003), which might result in conformational changes within the TAK1 complex that lead to TAK1 activation. Another possibility is that TAB2/3 may recruit the IKK complex by binding to ubiquitinated NEMO; polyubiquitin chains may function as a scaffold for higher order signaling complexes that allow interaction between TAK1 and IKK (Kanayama et al. 2004).
Equation: hp-IRAK1:K6-poly-Ub oligo-TRAF6:TAK1 complex -> hp-IRAK1:K63polyUboligo-TRAF6:Activated TAK1 complex
Takes place in: cytosol
Where:
  hp-IRAK1:K63polyUboligo-TRAF6:Activated TAK1 complex = complex of TAK1 complex, hp-IRAK1:3xK63-polyUb-TRAF6:3xUBE2N:UBE2V1
PMID: 15327770, 10702308, 14633987
Follows, from another pathway: K63 polyubiquitinated RIP2 associates with the TAK1 complex (in NOD1/2 Signaling Pathway)

19. IRAK2 is phosphorylated downstream of IRAK4 following IL1 receptor activation
IRAK2 has been implicated in IL1R and TLR signaling by the observation that IRAK2 can associate with MyD88 and Mal (Muzio et al. 1997). Like IRAK1, IRAK2 is activated downstream of IRAK4 (Kawagoe et al. 2008). It has been suggested that IRAK1 activates IRAK2 (Wesche et al. 1999) but IRAK2 phosphorylation is observed in IRAK1–/– mouse macrophages while IRAK4 deficiency abrogates IRAK2 phosphorylation (Kawagoe et al. 2008), suggesting that activated IRAK4 phosphorylates IRAK2 as it does IRAK1. IL6 production in response to IL1beta is impaired in embryonic fibroblasts from IRAK1 or IRAK2 knockout mice and abrogated in IRAK1/2 dual knockouts (Kawagoe et al. 2007) suggesting that IRAK1 and IRAK2 are both involved in IL1R signaling downstream of IRAK4.
Equation: IL1 receptor complex - activated IRAK4:TOLLIP [plasma membrane] + IRAK2 [cytosol] -> p-IRAK2 [cytosol]
Where:
  p-IRAK2: with phosphorylated residue
PMID: 9374458, 18438411, 12150927, 17878161

20. Pellino ubiquitinates IRAK1
IL1 induces the poly-ubiquitination and degradation of IRAK1. This was believed to be K48-linked polyubiquitination, targeting IRAK1 for proteolysis by the proteasome, but recently IL-1R signaling has been shown to lead to K63-linked polyubiquitination of IRAK1 (Windheim et al. 2008; Conze et al. 2008), and demonstrated to have a role in the activation of NF-kappaB. IRAK1 is ubiquitinated on K134 and K180; mutation of these sites impairs IL1R-mediated ubiquitylation of IRAK1 (Conze et al. 2008). Some authors have proposed a role for TRAF6 as the E3 ubiquitin ligase that catalyzes polyubiquitination of IRAK1 (Conze et al. 2008) but this view has been refuted (Windheim et al. 2008; Xiao et al. 2008). There is stronger agreement that Pellino proteins have a role as IRAK1 E3 ubiquitin ligases.
Pellino1-3 possess E3 ligase activity and are believed to directly catalyse polyubiquitylation of IRAK1 (Xiao et al. 2008; Butler et al. 2007; Ordureau et al. 2008). They are capable of catalysing the formation of K63- and K48-linked polyubiquitin chains; the type of linkage is controlled by the collaborating E2 enzyme. All the Pellino proteins can combine with the E2 heterodimer UBE2N:UBE2V1 (Ubc13:Uev1a) to catalyze K63-linked ubiquitylation (Ordureau et al. 2008).
Equation: hp-IRAK1: p-Pellino-1,2,(3):UBE2N:UBE2V1:K63polyUb -> K63polyUb-hp-IRAK1:p-Pellino-1,2,(3):UBE2N:UBE2V1
Takes place in: cytosol
Enzyme or catalyst: hp-IRAK1: p-Pellino-1,2,(3):UBE2N:UBE2V1:K63polyUb, ubiquitin-protein transferase activity (EC 6.3.2.19)
Where:
  hp-IRAK1: p-Pellino-1,2,(3):UBE2N:UBE2V1:K63polyUb = complex of UBE2N:UBE2V1:K63polyUb, hp-IRAK1: p-Pellino-1,2,(3)
  hp-IRAK1: p-Pellino-1,2,(3) = complex of p-2S,S376,T,T209,T387-IRAK1, p-Pellino-1,2,(3)
  p-Pellino-1,2,(3) = any of p-PELI1, p-PELI2, p-PELI3
  p-PELI1: with phosphorylated residue
  p-PELI2: with phosphorylated residue
  p-PELI3: with phosphorylated residue
  K63polyUb-hp-IRAK1:p-Pellino-1,2,(3):UBE2N:UBE2V1 = complex of UBE2N:UBE2V1, K63polyUb-hp-IRAK1:p-Pellino-1,2,(3)
  K63polyUb-hp-IRAK1:p-Pellino-1,2,(3) = complex of K63polyUb-hp-IRAK1 {O-phospho-L-threonine at 209, O-phospho-L-serine at 376, O-phospho-L-threonine at 387, O-phospho-L-threonine, 2 x O-phospho-L-serine, ubiquitinylated lysine at 134, ubiquitinylated lysine at 160}, p-Pellino-1,2,(3)
PMID: 16884718, 18326498, 18180283, 18347055, 19022706, 17997719
Next: step 21

21. K63polyUb-IRAK1 dissociates
Pellino1, 2 and possibly 3 are believed to directly catalyse polyubiquitylation of IRAK1 (Xiao et al. 2008; Butler et al. 2007; Ordureau et al. 2008). Following ubiquitination IRAK1 dissociates.
Equation: K63polyUb-hp-IRAK1:p-Pellino-1,2,(3):UBE2N:UBE2V1 -> K63polyUb-hp-IRAK1 {O-phospho-L-threonine at 209, O-phospho-L-serine at 376, O-phospho-L-threonine at 387, O-phospho-L-threonine, 2 x O-phospho-L-serine, ubiquitinylated lysine at 134, ubiquitinylated lysine at 160} + p-Pellino-1,2,(3) + UBE2N:UBE2V1
Takes place in: cytosol
PMID: 16884718, 18326498, 18180283, 18347055, 19022706, 17997719
Next: step 22

22. NEMO binds polyubiquitinated IRAK1
NF-kappa-B essential modulator (NEMO, also known as IKKG abbreviated from Inhibitor of nuclear factor kappa-B kinase subunit gamma) is the regulatory subunit of the IKK complex which phosphorylates inhibitors of NF-kappa-B leading to dissociation of the inhibitor/NF-kappa-B complex. NEMO binds to K63-pUb chains (Ea et al. 2006; Wu et al. 2006), linking K63-pUb-hp-IRAK1 with the IKK complex. Models of IL-1R dependent activation of NF-kappaB suggest that the polyubiquitination of both TRAF6 and IRAK1 within a TRAF6:IRAK1 complex and their subsequent interactions with the TAK1 complex and IKK complex respectively brings these complexes into proximity, facilitating the TAK1-catalyzed activation of IKK (Moynagh, 2008).
Equation: K63polyUb-hp-IRAK1 {O-phospho-L-threonine at 209, O-phospho-L-serine at 376, O-phospho-L-threonine at 387, O-phospho-L-threonine, 2 x O-phospho-L-serine, ubiquitinylated lysine at 134, ubiquitinylated lysine at 160} + CHUK:IKBKB:IKBKG -> Poly-K6-Ub-hp-IRAK1:IKK complex
Takes place in: cytosol
Where:
  CHUK:IKBKB:IKBKG = complex of CHUK, IKBKG, IKBKB
  Poly-K6-Ub-hp-IRAK1:IKK complex = complex of K63polyUb-hp-IRAK1 {O-phospho-L-threonine at 209, O-phospho-L-serine at 376, O-phospho-L-threonine at 387, O-phospho-L-threonine, 2 x O-phospho-L-serine, ubiquitinylated lysine at 134, ubiquitinylated lysine at 160}, CHUK:IKBKB:IKBKG
PMID: 18180283, 16603398, 19022706, 16547522

23. hp-IRAK1,hp-IRAK4 bind Pellino1,2,3
IRAK1 and 4 interact with Pellino-1 (Jiang et al. 2003), 2 (Strellow et al. 2003) and 3 (Butler et al. 2005, 2007). Pellinos may act as scaffolding proteins, bringing signaling complexes into proximity. They are E3 ubiquitin ligases capable of ubiquitinating IRAK1, believed to mediate IL-1-stimulated formation of K63-polyubiquitinated IRAK1 in cells.
Though not clearly demonstrated and therefore not shown here, the current models of IRAK1 involvement suggest it would be within a complex including TRAF6.
Equation: 2 Pellino 1,2,3 + hp-IRAK1, IRAK4 -> hp-IRAK1:Pellino, IRAK4:Pellino
Takes place in: cytosol
Where:
  Pellino 1,2,3 = any of PELI1, PELI2, PELI3
  hp-IRAK1, IRAK4 = any of p-2S,S376,T,T209,T387-IRAK1, IRAK4
  hp-IRAK1:Pellino, IRAK4:Pellino = any of hp-IRAK1: Pellino-1,2,3, IRAK4: Pellino-1,2,3
  hp-IRAK1: Pellino-1,2,3 = complex of p-2S,S376,T,T209,T387-IRAK1, Pellino 1,2,3
  IRAK4: Pellino-1,2,3 = complex of IRAK4, Pellino 1,2,3
PMID: 17675297, 12496252, 12860405, 17997719, 15917247
Next: step 24

24. hp-IRAK1, hp-IRAK4 4 phosphorylate Pellino-1 and 2
IRAK1 and 4 can phosphorylate Pellino-1 and -2 and probably -3. Phosphorylation enhances the E3 ligase activity of Pellino-1 in conjunction with several different E2-conjugating enzymes (Ubc13-Uev1a, UbcH4, or UbcH5a/5b). Phosphorylation at any of several different sites or a combination of other sites leads to full activation of Pellino-1 E3 ubiquitin ligase activity.
Though not shown here, the current models of IRAK1 involvement suggest it is part of a complex that includes TRAF6.
Equation: hp-IRAK1:Pellino, IRAK4:Pellino + ATP -> hp-IRAK1:p-Pellino, IRAK4:p-Pellino + ADP
Takes place in: cytosol
Enzyme or catalyst: hp-IRAK1:Pellino, IRAK4:Pellino, protein serine/threonine kinase activity (EC 2.7.11.-)
Where:
  hp-IRAK1:p-Pellino, IRAK4:p-Pellino = any of hp-IRAK1: p-Pellino-1,2,(3), IRAK4: p-Pellino-1,2,3
  IRAK4: p-Pellino-1,2,3 = complex of IRAK4, p-Pellino-1,2,(3)
PMID: 19264966, 12860405
Next: step 25

25. hp-IRAK1:p-Pellino, IRAK4:p-Pellino bind UBE2N:UBE2V1
IL1 induces the poly-ubiquitination and degradation of IRAK1.
Pellino1-3 possess E3 ligase activity and are believed to directly catalyse polyubiquitylation of IRAK1 (Xiao et al. 2008; Butler et al. 2007; Ordureau et al. 2008). They are capable of catalysing the formation of K63- and K48-linked polyubiquitin chains; the type of linkage is controlled by the collaborating E2 enzyme. All the Pellino proteins can combine with the E2 heterodimer UBE2N:UBE2V1 (Ubc13:Uev1a) to catalyze K63-linked ubiquitylation (Ordureau et al. 2008).
IRAK1 polyubiquitination was originally thought to tag IRAK1 for proteolysis by the proteasome, but more recently has been shown to involve K63-linked, not K48-linked polyubiquitination (Windheim et al. 2008; Conze et al. 2008), which is believed to have a scaffoling function. IRAK1 is ubiquitinated on K134 and K180; mutation of these sites impairs IL1R-mediated ubiquitination of IRAK1 (Conze et al. 2008). Some authors have proposed a role for TRAF6 as the E3 ubiquitin ligase that catalyzes polyubiquitination of IRAK1 (Conze et al. 2008) but this view has been refuted (Windheim et al. 2008, Xiao et al. 2008). The current consensus is that Pellino proteins are the physiologically-relevant IRAK1 E3 ubiquitin ligases.
Equation: hp-IRAK1:p-Pellino, IRAK4:p-Pellino + 2 UBE2N:UBE2V1:K63polyUb -> IRAK1:Pellino:E2 complexes
Takes place in: cytosol
Where:
  IRAK1:Pellino:E2 complexes = any of hp-IRAK1: p-Pellino-1,2,(3):UBE2N:UBE2V1:K63polyUb, IRAK4: p-Pellino-1,2,3:UBE2N:UBE2V1:K63polyUb
  IRAK4: p-Pellino-1,2,3:UBE2N:UBE2V1:K63polyUb = complex of UBE2N:UBE2V1:K63polyUb, IRAK4: p-Pellino-1,2,3
PMID: 16884718, 18326498, 18180283, 18347055, 19022706, 17997719

26. Ubiquitinated and phosphorylated IKBA binds to and is degraded by the proteasome complex
Ubiquitinated IKBA is degraded by the proteasome complex.
Equation: NFKB1:RELA:p-S32,S36-NFKBIA:Ub -> NF-kB complex + ubiquitin
Takes place in: cytosol
Enzyme or catalyst: 26S proteasome, endopeptidase activity
Where:
  NFKB1:RELA:p-S32,S36-NFKBIA:Ub = complex of NFkB1 p50, ubiquitin, p-S32,S36-NFKBIA, RELA
  ubiquitin = any of RPS27A(1-76), UBA52(1-76), UBB(1-76), UBB(77-152), UBB(153-228), UBC(1-76), UBC(77-152), UBC(153-228), UBC(229-304), UBC(305-380), UBC(381-456), UBC(457-532), UBC(533-608), UBC(609-684)
  p-S32,S36-NFKBIA: with O-phospho-L-serine at 32, O-phospho-L-serine at 36
  NF-kB complex = complex of NFkB1 p50, RELA
  26S proteasome = complex of 20S CP, 19S regulatory particle
  20S CP = complex of 2 20S CP inner ring, 2 20S CP outer ring
  20S CP inner ring = complex of PSMB3, PSMB7, PSMB5, PSMB6, PSMB4, PSMB2, PSMB1
  20S CP outer ring = complex of PSMA6, PSMA3, PSMA7, PSMA1, PSMA5, PSMA2, PSMA4
  19S regulatory particle = complex of 19S RP lid, 19S RP base
  19S RP lid = complex of PSMD8, LP2
  LP2 = complex of 19S RP Lid Module 1, 19S RP LP3
  19S RP Lid Module 1 = complex of PSMD11, RPN8:RPN5:RPN9:RPN11
  RPN8:RPN5:RPN9:RPN11 = complex of PSMD14, PSMD7, PSMD12, PSMD13
  19S RP LP3 = complex of PSMD6, PSMD3, SEM1
  19S RP base = complex of ADRM1, PSMD1, RPT5:RPT4, PSMC2:PSMC1:PSMD2, RPT3:RPT6
  RPT5:RPT4 = complex of PSMC6, PSMC3
  PSMC2:PSMC1:PSMD2 = complex of RPT1:RPT2, PSMD2
  RPT1:RPT2 = complex of PSMC1, PSMC2
  RPT3:RPT6 = complex of PSMC5, PSMC4
PMID: 10514433, 10918611, 9990853, 9859996, 10075690, 7628694
Next: step 27

27. Released NF-kB complex is transported to the nucleus
The released NF-kB transcription factor (p50/p65) with unmasked nuclear localization signal (NLS) moves in to the nucleus. Once in the nucleus, NF-kB binds DNA and regulate the expression of genes encoding cytokines, cytokine receptors, and apoptotic regulators.
Equation: NF-kB complex [cytosol] -> NF-kB complex [nucleoplasm]
PMID: 17072321
Follows, from another pathway: 26S proteasome processes K48PolyUb-K21,22-p-S32,36-IkBA:NF-kB complex to form NF-kB complex (in Downstream TCR signaling)
Leads on, in another pathway, to: NFKB_complex binding to CD274 gene (in Regulation of PD-L1(CD274) transcription)

28. SCF Beta-TrCP complex binds to NFKB p50:p65: phospho IKBA complex
Human beta-TrCP forms part of the SCF E3 ubiquitin ligase complex which binds to phosphorylated residues Ser32 and Ser 36 at the IKK target motif in IKBA complex with P65:P50 heterodimer.
Equation: BTRC:CUL1:RBX1:SKP1 + NFKB p50:p65:phospho IKBA -> NFKB p50:p65:phospho IKBA:SCF beta-TrCP complex
Takes place in: cytosol
Where:
  BTRC:CUL1:RBX1:SKP1 = complex of RBX1, BTRC, Skp1, Cul1
  NFKB p50:p65:phospho IKBA = complex of NFkB1 p50, p-S32,S36-NFKBIA, RELA
  NFKB p50:p65:phospho IKBA:SCF beta-TrCP complex = complex of BTRC:CUL1:RBX1:SKP1, NFKB p50:p65:phospho IKBA
PMID: 10514433, 9990853, 9859996, 10075690, 7628694, 9990852
Next: step 29

29. Beta-TrCP ubiquitinates NFKB p50:p65:phospho IKBA complex
SCF (Beta-TrCP) ubiquitinates phosphorylated I kappa B alpha.
Equation: NFKB p50:p65:phospho IKBA:SCF beta-TrCP complex + ubiquitin -> BTRC:CUL1:RBX1:SKP1:NFKB1:RELA:p-S32,S36-NFKBIA:Ub
Takes place in: cytosol
Enzyme or catalyst: BTRC:CUL1:RBX1:SKP1, ubiquitin-protein transferase activity (EC 6.3.2.19)
Where:
  BTRC:CUL1:RBX1:SKP1:NFKB1:RELA:p-S32,S36-NFKBIA:Ub = complex of BTRC:CUL1:RBX1:SKP1, NFKB1:RELA:p-S32,S36-NFKBIA:Ub
PMID: 10514433, 9990853, 9859996, 7628694, 9990852

30. IKBA is phosphorylated by Phospho IKKB kinase
Human IKBA, orthologue of Drosophila Cactus (CACT), is phosphorylated by activated IKKB kinase at residues Ser32 and Ser36.
Equation: NFKBIA + 2 ATP -> 2 ADP + p-S32,S36-NFKBIA
Takes place in: cytosol
Enzyme or catalyst: p-S177,S181-IKBKB, protein serine/threonine kinase activity (EC 2.7.11.-)
Where:
  p-S177,S181-IKBKB: with O-phospho-L-serine at 177, O-phospho-L-serine at 181
PMID: 9346484, 12791687

31. Activated TAK1 mediates phosphorylation of the IKK Complex
In humans, the IkB kinase (IKK) complex serves as the master regulator for the activation of NF-kappa-B by various stimuli. The IKK complex contains two catalytic subunits, IKK alpha (IKKa, IKK1 or CHUK) and IKK beta (IKKb, IKK2, IKBKB) associated with a regulatory subunit NEMO (IKK gamma or IKBKG). Each catalytic IKK subunit has an N-terminal kinase domain and leucine zipper (LZ) motifs, a helix-loop-helix (HLH) and a C-terminal NEMO binding domain (NBD). IKK catalytic subunits are dimerized through their LZ motifs. In the classical or canonical NF-kappa-B pathway, the activation of the IKK complex is dependent on the phosphorylation of IKKb (IKBKB) at its activation loop and the ubiquitination of IKBKG (NEMO) (Solt et al 2009; Li et al 2002). IKKb (IKBKB) is phosphorylated at Ser177 and Ser181 (Wang et al. 2001). IKBKG (NEMO) ubiquitination by TRAF6 is required for optimal activation of the IKK kinase activity; it is unclear if NEMO subunit undergoes K63-linked or linear ubiquitination. Activated IKK complex phosphorylates IkB alpha (IkBa or NFKBIA) on Ser32 and Ser36 leading to K48-linked ubiquitination and proteasome-dependent degradation of IkB alpha. This leads to the release of active NF-kappa-B dimers.
This Reactome event shows phosphorylation of IKK beta (IKBKB) by TGF-β–activated kinase 1 (TAK1), encoded by the MAP3K7 gene. TAK1 functions downstream of receptor signaling complexes in TLR, TNF-alpha and IL-1 signaling pathways (Xu & Lei 2021). TAK1 appears to be essential for IL-1-induced NF-kappa-B activation since a specific TAK1 inhibitor (5Z)-7-oxozeaenol prevents NF-kappa-B activation in human umbilical vein endothelial cells (HUVEC) (Lammel 2020); also, it prevents NF-kappa-B-mediated TNF production in human myeloid leukaemia U937 cells (Rawlins et al. 1999). TAK1 functions through assembling the TAK1 complex consisting of the coactivators TAB1 and either TAB2 or TAB3 (Shibuya et al. 1996, Sakurai et al. 2000; Xu & Lei 2021). TAB1 promotes TAK1 autophosphorylation at the kinase activation lobe (Sakurai et al. 2000; Brown et al. 2005). The TAK1 complex is regulated by polyubiquitination. The binding of TAB2 or TAB3 to polyubiquitinated TRAF6 may facilitate polyubiquitination of TAB2, -3 by TRAF6 (Ishitani et al. 2003), which in turn results in conformational changes within the TAK1 complex. TAB2 or -3 is recruited to K63-linked polyubiquitin chains of receptor interacting protein (RIP) kinase RIP1 (RIPK1) via the Zinc finger domain of TAB2 or TAB3. RIPK1 functions as an essential component of inflammatory and immune signaling pathways. Ubiquitination of RIPK1 follows the recruitment of TRADD and TRAF2 or -5 (the latter functions as the E3 ubiquitin ligase, but also cIAP1,-2 can ubiquitinate RIPK1 as a response to TNF receptor engagement (Varfolomeev et al. 2008). The IKK complex is also recruited ubiquitin (Ub) chains via its Ub binding domain. Polyubiquitin chains may function as a scaffold for higher order signaling complexes bringing the TAK1 and IKK complexes in close proximity and allowing TAK1 to phosphorylate IKBKB (IKK2) (Kanayama et al. 2004).
The alternative (non-canonical) pathway can be activated via CD40, LTßR, BAFF, RANK, and is therefore limited to cells which express these receptors. It leads to NIK-mediated phosphorylation of IKKa (IKK1, CHUK), which phosphorylates the NFKB2 (p52) precursor p100, leading to the ubiquitin-dependent degradation of its C-terminal part (processing of p100 to the mature p52 subunit) and releasing the NFKB2:RelB complex (Sun 2017). In non-stimulated cells NIK is constitutively degraded by the cIAP1/2:TRAF2:TRAF3 Ub ligase complex; following stimulation, the complex is recruited to the respective receptor comlex where cIAPs ubiquitinates TRAF3, resulting it its degradation and stabilization of NIK. NIK then phosphorylates and activates IKK1 (CHUK), leading to the NFKB2:RelB complex activation (Sun 2017). TRAF3 deubiquitylation by OTUD7B downregulates the NIK-mediated NF-kappa-B activation. (Hu et al 2013). In addition, TAK1 has been shown to interact with NIK and with IKK2, and TAK1 can be stimulated by anti-apoptotic protein, XIAP (Hofer-Warbinek et al. 2000). XIAP is an NF-kB dependent gene, therefore its expression represents a positive regulatory circuit. NIK is also involved in the classical pathway, and is activated by TAK1 in the IL-1 signalling pathway (Ninomiya-Tsui et al. 1999) and Hemophilus influenzae-induced TLR2 signalling pathway (Shuto et al. 2001).
RNA-induced liquid phase separation of SARS-CoV-2 nucleocapsid (N) protein serves as a platform to enhance the interaction between TAK1 and IKK complexes promoting NF-kappa-B-dependent inflammatory responses (Wu Y et al. 2021).
Equation: 2 ATP + CHUK:IKBKB:IKBKG -> p-S177,S181-IKKB:IKKA:NEMO + 2 ADP
Takes place in: cytosol
Enzyme or catalyst: Activated TAK complexes, protein serine/threonine kinase activity (active unit: p-T184,T187-MAP3K7) (EC 2.7.11.-)
Activated by: N:CHUK:IKBKB:IKBKG (active unit: N dimer) | N:TAK1complex (active unit: N dimer)
Where:
  p-S177,S181-IKKB:IKKA:NEMO = complex of CHUK, p-S177,S181-IKBKB, IKBKG
  Activated TAK complexes = any of hp-IRAK1:K63polyUboligo-TRAF6:Activated TAK1 complex, PAMP:NOD oligomer:K63-polyUb-RIP2:NEMO:activated TAK1 complex, K63pUb-TRAF6:TAB1:TAB2,TAB3:free pUb:p-T-TAK1, p-IRAK2:K63-linked pUb oligo-TRAF6:free K63-linked pUb:p-TAK1complex
  PAMP:NOD oligomer:K63-polyUb-RIP2:NEMO:activated TAK1 complex = complex of TAK1 complex, PAMP:NOD oligomer:K63-polyUb-RIP2:NEMO
  PAMP:NOD oligomer:K63-polyUb-RIP2:NEMO = complex of PAMP:NOD oligomer:K63-Ub-RIP2, IKBKG
  PAMP:NOD oligomer:K63-Ub-RIP2 = complex of PAMP:NOD oligomer, 6 Ub-209-RIPK2
  PAMP:NOD oligomer = any of NOD1:iE-DAP oligomer, MDP:NOD2 oligomer
  NOD1:iE-DAP oligomer = complex of 6 NOD1:iE-DAP
  NOD1:iE-DAP = complex of NOD1, iE-DAP
  iE-DAP = gamma-D-glutamyl-meso-diaminopimelic acid
  MDP:NOD2 oligomer = complex of 6 MDP:NOD2
  MDP:NOD2 = complex of MDP, NOD2
  MDP = muramyl dipeptide
  Ub-209-RIPK2: with ubiquitinylated lysine at 209
  K63pUb-TRAF6:TAB1:TAB2,TAB3:free pUb:p-T-TAK1 = complex of 2 TAB2,TAB3, K63polyUb-TRAF6, 2 TAB1, 2 p-T184,T187-MAP3K7, 2 K63polyUb
  p-T184,T187-MAP3K7: with O-phospho-L-threonine at 184, O-phospho-L-threonine at 187
  p-IRAK2:K63-linked pUb oligo-TRAF6:free K63-linked pUb:p-TAK1complex = complex of p-IRAK2:K63-linked pUb oligo-TRAF6, 3 p-T184,T187-MAP3K7, 3 K63polyUb
  p-IRAK2:K63-linked pUb oligo-TRAF6 = complex of 3 K63polyUb-TRAF6, p-IRAK2
  N:CHUK:IKBKB:IKBKG = complex of N dimer, CHUK:IKBKB:IKBKG
  N dimer = complex of 2 SUMO1-K62-ADPr-p-11S,2T-metR95,177-N {sumoylated lysine at 61, adenosine diphosphoribosyl (ADP-ribosyl) modified residue, O-phospho-L-serine at 188, O-phospho-L-serine at 206, O-phospho-L-serine at 176, O-phospho-L-serine at 180, O-phospho-L-serine at 184, O-phospho-L-serine at 194, O-phospho-L-threonine at 198, O-phospho-L-serine at 202, O-phospho-L-serine at 201, O-phospho-L-threonine at 205, O-phospho-L-serine at 23, O-phospho-L-serine at 79, O-phospho-L-serine at 183, omega-N-methyl-L-arginine at 95, omega-N-methyl-L-arginine at 177}
  N:TAK1complex = complex of TAK1 complex, N dimer
PMID: 17496917, 17047224, 8638164, 11460167, 14514672, 11438700, 16289117, 28580957, 19666475, 23334419, 33469458, 18621737, 14633987, 33895773, 10606001, 9744859, 32825714, 15327770, 10838074, 10094049, 10807933, 12221085, 20300203
Follows, from another pathway: Auto phosphorylation of TAK1 bound to p-IRAK2:pUb oligo-TRAF6: free K63 pUb:TAB1:TAB2/TAB3 (in IRAK2 mediated activation of TAK1 complex); CHUK, IKBKB and IKBKG form IKK complex (in TAK1-dependent IKK and NF-kappa-B activation); Phosphorylated TAK1 dissociates from the TLR3 receptor complex (in TICAM1,TRAF6-dependent induction of TAK1 complex); Activation of TAK1 complex bound to activated TLR4 complex (in TRAF6-mediated induction of TAK1 complex within TLR4 complex); TAK1 is activated (in NOD1/2 Signaling Pathway); Auto phosphorylation of TAK1 within the ALPK1:ADP-heptose:p-T9-TIFA:pUb-TRAF6: free K63 pUb:TAB1:TAB2/TAB3 :MAP3K7 complex (in ALPK1 signaling pathway)
Leads on, in another pathway, to: Active IKK Complex phosphorylates NF-kappa-B inhibitor (in TRAF6 mediated NF-kB activation); NLRX1 binds CHUK:IKBKB:IKBKG (in Regulation of NF-kappa B signaling); Active IKBKB phosphorylates NF-kappa-B inhibitor (in TAK1-dependent IKK and NF-kappa-B activation); MAP3K8 is phosphorylated (in MAP3K8 (TPL2)-dependent MAPK1/3 activation); Activated IKBKB phosphorylates IRF5 (in SLC15A4:TASL-dependent IRF5 activation); IKBKB phosphorylates NFkB p105 within the NFkB p105:TPL2:ABIN2 complex (in MAP3K8 (TPL2)-dependent MAPK1/3 activation); IKBKB phosphorylates TPL2 (MAP3K8) at Ser400 (in MAP3K8 (TPL2)-dependent MAPK1/3 activation)

32. Interleukin-1 receptor type 2 binds Interleukin 1
Interleukin-1 receptor type 2 (IL1R2) binds Interleukin-1 but does not participate in any signaling processes. IL1R2 is thought to be a decoy receptor, removing or neutralizing Interleukin-1 that could otherwise stimulate the type 1 receptor.
Equation: IL1R2 [plasma membrane] + Interleukin-1 [extracellular region] -> IL1B,Myr82K-Myr83K-IL1A:IL1R2 [plasma membrane]
Where:
  IL1B,Myr82K-Myr83K-IL1A:IL1R2 = complex of IL1R2, Interleukin-1
PMID: 8327496, 1833184, 8332913, 7848516
Follows, from another pathway: Interleukin-1 family are secreted (in Purinergic signaling in leishmaniasis infection)

33. TAK1 phosphorylates MKK6
Within the TAK1 complex (TAK1 plus TAB1 and TAB2/3) activated TAK1 phosphorylates IKKB, MAPK kinase 6 (MKK6) and other MAPKs to activate the NFkappaB and MAPK signaling pathways. TAB2 within the TAK1 complex can be linked to polyubiquitinated TRAF6; current models of IL-1 signaling suggest that the TAK1 complex is linked to TRAF6, itself complexed with polyubiquitinated IRAK1 which is linked via NEMO to the IKK complex. The TAK1 complex is also essential for NOD signaling; NOD receptors bind RIP2 which recruits the TAK1 complex (Hasegawa et al. 2008).
Equation: MAP2K6 + 2 ATP -> 2 ADP + p-S207,T211-MAP2K6
Takes place in: cytosol
Enzyme or catalyst: TAK1 complex, MAP kinase kinase kinase activity (active unit: MAP3K7) (EC 2.7.11.25)
Where:
  p-S207,T211-MAP2K6: with O-phospho-L-serine at 207, O-phospho-L-threonine at 211
PMID: 11460167, 18079694
Follows, from another pathway: TAK1 is activated (in NOD1/2 Signaling Pathway)
Leads on, in another pathway, to: Activation of p38 alpha/beta MAPK (in Myogenesis); Activation of p38 MAPK (in NOD1/2 Signaling Pathway)

34. IL1 receptor antagonist protein binds Interleukin 1 receptors
The interleukin 1 receptor antagonist protein (ILRAP or IL1RN) is a member of the IL1 family that binds to IL1R1 (and with much lower affinity IL1R2) but does not elicit a signaling response. By competing with IL1 for IL1R1 binding ILRAP acts as a natural antagonist, inhibiting the biological actions of both agonist forms of IL1 (IL1 alpha and IL1 beta).
Equation: IL1RN + IL1R1:IL1R2 -> IL1R1:IL1R2:IL1RN
Takes place in: plasma membrane
Where:
  IL1R1:IL1R2 = any of IL1R1, IL1R2
  IL1R1:IL1R2:IL1RN = complex of IL1RN, IL1R1:IL1R2
PMID: 1828071, 2139180

35. p62:MEKK3 binds to TRAF6
p62, MEKK3 and TRAF6 co-localize in cytoplasmic aggregates that are thought to be centres for organizing TRAF6-regulated NF-kappaB signaling and the assembly of polyubiquinated proteins sorting to sequestosomes and proteasomes. p62/Sequestosome-1 is a scaffold protein involved in the regulation of autophagy, trafficking of proteins to the proteasome and activation of NF-kB. p62 binds the basic region of MEKK3. MEKK3 is known to bind TRAF6 in response to IL1B (Huang et al. 2004). Recently p62 was shown to be required for the association of MEKK3 with TRAF6. RNA knockdown of p62 inhibited IL1B and MEKK3 activation of NF-kB. IL1B stimulation resulted in dissociation of MEKK3 from p62:TRAF6 (Nakamura et al. 2010).
Equation: p62:MEKK3 + TRAF6 -> p62:MEKK3:TRAF6
Takes place in: cytosol
Inhibited by: IL1B(117-269)
Where:
  p62:MEKK3 = complex of MAP3K3, SQSTM1
  p62:MEKK3:TRAF6 = complex of p62:MEKK3, TRAF6
PMID: 14661019, 19903815

Members (sub-pathways included) (103): 6972, 9704, ADRM1, AGER, ALPK1, APP, BTRC, CASP8, CHUK, CUL1, FBXW11, HMGB1, IKBIP, IKBKB, IKBKG, IL1A, IL1B, IL1R1, IL1R2, IL1RAP, IL1RN, IRAK1, IRAK2, IRAK3, IRAK4, LRRC14, MAP2K1, MAP2K4, MAP2K6, MAP3K3, MAP3K7, MAP3K8, MYD88, N4BP1, NFKB1, NFKB2, NFKBIA, NFKBIB, NKIRAS1, NKIRAS2, NLRC5, NLRX1, NOD1, NOD2, PELI1, PELI2, PELI3, PSMA1, PSMA2, PSMA3, PSMA4, PSMA5, PSMA6, PSMA7, PSMB1, PSMB2, PSMB3, PSMB4, PSMB5, PSMB6, PSMB7, PSMC1, PSMC2, PSMC3, PSMC4, PSMC5, PSMC6, PSMD1, PSMD11, PSMD12, PSMD13, PSMD14, PSMD2, PSMD3, PSMD6, PSMD7, PSMD8, RBX1, RELA, RIPK2, RPS27A, S100A12, S100B, SAA1, SEM1, SKP1, SQSTM1, TAB1, TAB2, TAB3, TIFA, TNIP2, TOLLIP, TP53, TRAF2, TRAF6, UBA52, UBB, UBC, UBE2N, UBE2V1, USP14, USP18
Severe acute respiratory syndrome coronavirus 2 genes: N